MNXR199664: reaction in the MetaNetX namespace

Reaction: octaketide-[ansamitomycin PKS] (MNXM1563064) = Proansamitocin (MNXM21189) + a holo acp domain within a [polyketide synthase] (MNXM3339)
Mass and charge balanced.

The same reaction in each source database:
- MetaCyc RXN-22941: octaketide-[ansamitomycin PKS] => proansamitocin + a holo acp domain within a [polyketide synthase]
